GXGG xyloglucan oligosaccharide (cpd23863) in ModelSEED biochemistry

formula C29H50O25, charge 0, mass 798.0; SMILES OC[C@H]1O[C@@H](O[C@H]2[C@H](O)[C@@H](O)[C@H](O[C@H]3[C@H](O)[C@@H](O)[C@H](O[C@H]4[C@H](O)[C@@H](O)[C@H](O)O[C@@H]4CO)O[C@@H]3CO)O[C@@H]2CO[C@H]2OC[C@@H](O)[C@H](O)[C@H]2O)[C@H](O)[C@@H](O)[C@@H]1O; InChIKey GADNXGIXNPNIFD-UKNKNFARSA-N

MetaCyc CPD-13416

Formed in:
- H2O [inside] + ATP [inside] + GXGG xyloglucan oligosaccharide [outside] => ADP [inside] + Phosphate [inside] + H+ [inside] + GXGG xyloglucan oligosaccharide [inside] (rxn18525, EC 3.6.3.18)